Type: protein
Organism: Homo sapiens

Curated causal relations that act on it:
- IFTAP (Intraflagellar transport-associated protein) down-regulates the activity of [this protein] by binding.
  Evidence (PMID 18433331; Homo sapiens, HeLa cell): Furthermore, we co-immunoprecipitated HEPIS with [this protein], a component of the RNA pol II initiation complex, and observed reduced proliferation of HeLa cells transfected with the HEPIS gene.

Regulated entity: BTF3
Identifier: P20290
Protein name: Transcription factor BTF3